Curated chemical-gene interactions, Comparative Toxicogenomics Database
Organism: organism not stated

The compound results in decreased activity of protein:
- DPP4 (PMID 32535096)

Compound: Xiao-Ke-An (MeSH C000605226)
